(6E)-6-{[(3S,4R,5R)-3,4,5,6-tetrahydroxy-2-oxohexyl]imino}hexanoate (cpd46331) in ModelSEED biochemistry

formula C12H20NO7, charge -1, mass 290.292; SMILES O=C([O-])CCCC/C=N/CC(=O)[C@@H](O)[C@H](O)[C@H](O)CO; InChIKey PTRUMXOGAGBVGW-ORBCZFIYSA-M

MetaCyc CPD-25255

Formed in:
- 6-Oxohexanoate + (1-deoxy-D-fructos-1-yl)amine => H2O + (6E)-6-{[(3S,4R,5R)-3,4,5,6-tetrahydroxy-2-oxohexyl]imino}hexanoate (rxn57324)
- O2 + N-(1-deoxy-D-fructos-1-yl)-6-aminohexanoate => H2O2 + H+ + (6E)-6-{[(3S,4R,5R)-3,4,5,6-tetrahydroxy-2-oxohexyl]imino}hexanoate (rxn60268)